MNXR170479: reaction in the MetaNetX namespace

Reaction: (9Z)-octadecenoyl-CoA (MNXM1364155) + 1-O-(9Z-octadecenyl)-glycerol (MNXM32943) = 1-O-(9Z-octadecyl)-3-(9Z-octadecenoyl)-glycerol (MNXM1379887) + CoA (MNXM727276)
Mass and charge balanced.
Compounds:
- (9Z)-octadecenoyl-CoA (MNXM1364155; chebi:57387), C39H64N7O17P3S, charge -4, SMILES CCCCCCCC/C=C\CCCCCCCC(=O)SCCNC(=O)CCNC(=O)[C@H](O)C(C)(C)COP(=O)([O-])OP(=O)([O-])OC[C@H]1O[C@@H](N2C=NC3=C2N=CN=C3N)[C@H](O)[C@@H]1OP(=O)([O-])[O-]
- 1-O-(9Z-octadecenyl)-glycerol (MNXM32943; chebi:34116), C21H42O3, charge 0, SMILES CCCCCCCC/C=C\CCCCCCCCOCC(O)CO
- 1-O-(9Z-octadecyl)-3-(9Z-octadecenoyl)-glycerol (MNXM1379887; chebi:197429), C39H74O4, charge 0, SMILES CCCCCCCC/C=C\CCCCCCCCOCC(O)COC(=O)CCCCCCC/C=C\CCCCCCCC
- CoA (MNXM727276; chebi:57287), C21H32N7O16P3S, charge -4, SMILES CC(C)(COP(=O)([O-])OP(=O)([O-])OC[C@H]1O[C@@H](N2C=NC3=C2N=CN=C3N)[C@H](O)[C@@H]1OP(=O)([O-])[O-])[C@@H](O)C(=O)NCCC(=O)NCCS

The same reaction in each source database:
- Rhea 55340: 1-O-(9Z-octadecenyl)-glycerol + (9Z)-octadecenoyl-CoA = 1-O-(9Z-octadecyl)-3-(9Z-octadecenoyl)-glycerol + CoA
